t-SNARE (Soluble N-ethylmaleimide attachment protein receptor (SNARE) proteins)
Signalling relations curated in SPIKE. Organism: Homo sapiens.
A family of membrane-associated proteins characterised by an alpha-helical coiled-coil domain called the SNARE motif [12827282]. These proteins are classified as v-SNAREs and t-SNAREs based on their localisation on vesicle or target membrane; another classification scheme defines R-SNAREs and Q-SNAREs, as based on the conserved arginine or glutamine residue in the centre of the SNARE motif. SNAREs are localised to distinct membrane compartments of the secretory and endocytic trafficking pathways, and contribute to the specificity of intracellular membrane fusion processes.

The t-SNARE domain consists of a 4-helical bundle with a coiled-coil twist. The SNARE motif contributes to the fusion of two membranes. SNARE motifs fall into four classes: homologues of syntaxin 1a (t-SNARE), VAMP-2 (v-SNARE), and the N- and C-terminal SNARE motifs of SNAP-25. It is thought that one member from each class interacts to form a SNARE complex.

Family with members: SNAP25, SYN1